MNXR154812: Asn-tRNAAsp-dependent amidotransferase

Reaction: L-Aspartyl-tRNA(Asn) + L-glutamine + ATP + H2O = ADP + L-glutamate + L-Asparaginyl-tRNA(Asn) + phosphate
Not balanced or not checked.
Compounds:
- L-Aspartyl-tRNA(Asn) (MNXM1092584; biggM:asptrnaasn)
- L-glutamine (MNXM37; chebi:58359), C5H10N2O3, charge 0, SMILES NC(=O)CC[C@H]([NH3+])C(=O)[O-]
- ATP (MNXM3; chebi:30616), C10H12N5O13P3, charge -4, SMILES NC1=NC=NC2=C1N=CN2[C@@H]1O[C@H](COP(=O)([O-])OP(=O)([O-])OP(=O)([O-])[O-])[C@@H](O)[C@H]1O
- H2O (WATER; mnx:WATER), H2O, charge 0, SMILES [H]O[H]
- ADP (MNXM40333; chebi:456216), C10H12N5O10P2, charge -3, SMILES NC1=NC=NC2=C1N=CN2[C@@H]1O[C@H](COP(=O)([O-])OP(=O)([O-])[O-])[C@@H](O)[C@H]1O
- L-glutamate (MNXM741173; chebi:29985), C5H8NO4, charge -1, SMILES [NH3+][C@@H](CCC(=O)[O-])C(=O)[O-]
- L-Asparaginyl-tRNA(Asn) (MNXM741177; biggM:asntrna), C14H19N7O5*, charge 1, SMILES [*]CC1OC(N2C=NC3=C2N=CN=C3N)C(OC(=O)C([NH3+])CC(N)=O)C1O
- phosphate (MNXM9; chebi:43474), HO4P, charge -2, SMILES [H]OP(=O)([O-])[O-]

The same reaction in each source database:
- BiGG ASPTRA (Asn-tRNAAsp-dependent amidotransferase): ADP C10H12N5O10P2 + L-Asparaginyl-tRNA(Asn) + L-Glutamate + H+ + Phosphate = ATP C10H12N5O13P3 + L-Glutamine + H2O H2O + L-Aspartyl-tRNA(Asn)
